# Familial digital arthropathy-brachydactyly
KEGG disease H02062
Category: Musculoskeletal disease

Familial digital arthropathy-brachydactyly (FDAB) is an autosomal dominant disorder characterized by aggressive osteoarthropathy of the fingers and toes and consequent shortening of the middle and distal phalanges. It is caused by mutations in TRPV4 that encodes the cation channel.

Genes:
- TRPV4 (transient receptor potential cation channel subfamily V member 4)

Classification:
- Human diseases in ICD-11 classification > 20 Developmental anomalies > Multiple developmental anomalies or syndromes > LD24  Syndromes with skeletal anomalies as a major feature

Cross-references:
- ICD-11: LD24.8Y
- MeSH: C564656
- OMIM: 606835

References:
- Lamande SR et al. Mutations in TRPV4 cause an inherited arthropathy of hands and feet. Nat Genet 43:1142-6 (2011) doi:10.1038/ng.945
